Archaeosine-tRNA biosynthesis in Sulfurisphaera tokodaii (strain DSM 16993 / JCM 10545 / NBRC 100140 / 7) (Sulfolobus tokodaii)

Class: tRNA modification

Member: tRNA-guanine(15) transglycosylase, gene tgtA (STK_03270), UniProt Q975U5, EC 2.4.2.48
  guanosine(15) in tRNA + 7-cyano-7-carbaguanine = 7-cyano-7-carbaguanosine(15) in tRNA + guanine [RHEA:43164]
  Cofactors: Zn(2+)
  Function: Exchanges the guanine residue with 7-cyano-7-deazaguanine (preQ0) at position 15 in the dihydrouridine loop (D-loop) of archaeal tRNAs.
  Evidence for the pathway: by sequence model
